MNXR204511: reaction in the MetaNetX namespace

Reaction: 2 H(+) (MNXM1) + 2 riboflavin (MNXM270) + 2 H2O (WATER) = 2 4a,5-dihydroriboflavin (MNXM727501) + O2 (MNXM735438)
Mass and charge balanced.

The same reaction in each source database:
- VMH CYFO: O2 + 2 Reduced riboflavin => 2 Water + 2 Riboflavin
